allyl formate
Rattus norvegicus, Comparative Toxicogenomics Database, MeSH C034499

Allyl formate results in increased expression of protein:
- Afp (PMID 61145)
